Organism: Methanothermus fervidus (strain ATCC 43054 / DSM 2088 / JCM 10308 / V24 S)

Member: 2-amino-5-formylamino-6-ribosylaminopyrimidin-4(3H)-one 5'-monophosphate deformylase, gene arfB (Mfer_1218), UniProt E3GWT5, EC 3.5.1.102
  2-amino-5-formylamino-6-(5-phospho-D-ribosylamino)pyrimidin-4(3H)-one + H2O = 2,5-diamino-6-(1-D-ribosylamino)pyrimidin-4(3H)-one 5'-phosphate + formate + H(+) [RHEA:27282]
  Cofactors: Fe(2+), Zn(2+)
  Function: Catalyzes the hydrolysis of the formamide of 2-amino-5-formylamino-6-ribosylamino-4(3H)-pyrimidinone 5'-monophosphate (FAPy) to form 2,5-diamino-6-ribosylamino-4(3H)-pyrimidinone 5'-phosphate (APy).
  Evidence for the pathway: by sequence model

Pathway: coenzyme F420 biosynthesis (cofactor biosynthesis) in Methanothermus fervidus (strain ATCC 43054 / DSM 2088 / JCM 10308 / V24 S).
